glycocholate(out) + n H(+)(out) = glycocholate(in) + n H(+)(in)
Rhea reaction RHEA:75503

Left side:
- glycocholate (outside): CHEBI:29746; formula C26H42NO6, charge -1; SMILES C[C@H](CCC(=O)NCC(=O)[O-])[C@H]1CC[C@H]2[C@@H]3[C@H](O)C[C@@H]4C[C@H](O)CC[C@]4(C)[C@H]3C[C@H](O)[C@]12C
- n x H(+) [hydron] (outside): CHEBI:15378; formula H, charge 1; SMILES [H+]
Right side:
- glycocholate (inside): CHEBI:29746; formula C26H42NO6, charge -1; SMILES C[C@H](CCC(=O)NCC(=O)[O-])[C@H]1CC[C@H]2[C@@H]3[C@H](O)C[C@@H]4C[C@H](O)CC[C@]4(C)[C@H]3C[C@H](O)[C@]12C
- n x H(+) [hydron] (inside): CHEBI:15378; formula H, charge 1; SMILES [H+]
Reaction SMILES (left to right): [H][C@@]12C[C@H](O)CC[C@]1(C)[C@@]1([H])C[C@H](O)[C@@]3(C)[C@@]([H])(CC[C@]3([H])[C@H](C)CCC(=O)NCC(=O)[O-])[C@]1([H])[C@H](O)C2.[H+].[H+].[H+].[H+].[H+]>>[H][C@@]12C[C@H](O)CC[C@]1(C)[C@@]1([H])C[C@H](O)[C@@]3(C)[C@@]([H])(CC[C@]3([H])[C@H](C)CCC(=O)NCC(=O)[O-])[C@]1([H])[C@H](O)C2.[H+].[H+].[H+].[H+].[H+]
Status: approved, transport across a membrane, chemically balanced.

Enzymes curated in Swiss-Prot (6 proteins, 6 organisms):
- Homo sapiens (Human): SLC46A3, Lysosomal proton-coupled steroid conjugate and bile acid symporter SLC46A3 (Q7Z3Q1; experimental; PMID:36741448)
- Bos taurus (Bovine): SLC46A3, Lysosomal proton-coupled steroid conjugate and bile acid symporter SLC46A3 (A5D7V7; by similarity)
- Gallus gallus (Chicken): SLC46A3, Lysosomal proton-coupled steroid conjugate and bile acid symporter SLC46A3 (Q5F4B8; by similarity)
- Mus musculus (Mouse): Slc46a3, Lysosomal proton-coupled steroid conjugate and bile acid symporter SLC46A3 (Q9DC26; by similarity)
- Pongo abelii (Sumatran orangutan) (Pongo pygmaeus abelii): SLC46A3, Lysosomal proton-coupled steroid conjugate and bile acid symporter SLC46A3 (Q5RBM3; by similarity)
- Rattus norvegicus (Rat): Slc46a3, Lysosomal proton-coupled steroid conjugate and bile acid symporter SLC46A3 (Q5BK75; by similarity)

Literature: PMID:36741448
